IN-3
Type: synthetic organic

Targets:
1. GnRH1 receptor [GNRHR] (antagonist; pIC50 9.2; human; PMID 11551758, 12107234)
2. GnRH1 receptor [Gnrhr] (antagonist; pIC50 8.8; rat; PMID 11551758)